Possible Homo sapiens genes, matched automatically to the figure's text: NAMPT, STAC3, PNP, PPY, NMRK1, NEK4, NMRK2

Caption: a NR increases NAD(H) pool size by feeding into the NAD+synthesis pathway, while FK866 decreases NAD(H) pool size by inhibiting the pathway. Antimycin A (AA) alters the NAD+/NADH ratio by inhibiting complex III and respiration, preventing the conversion of NADH back to NAD+. b Summary table outlining the impact of pool size and respiration/redox changes on FLIM parameters. Green up arrows indicate increase while red down arrows indicate decrease. Angled arrows indicate smaller increases or decreases. The indicated changes depict overall tendencies across cell lines and tissues and do not relate to a specific measurement/result.
Paper: Visualizing subcellular changes in the NAD(H) pool size versus redox state using fluorescence lifetime imaging microscopy of NADH. Angela Song, et al. Commun Biol. 2024;7:428. PMC11004000, F6
Pathway figure: Respiration/redox changes and pool size changes differentially impact NADH FLIM parameters
